MNXR149182: R05266

Reaction: NADH + H(+) + O2 + p-cymene = 4-isopropylbenzyl alcohol + NAD(+) + H2O
Mass and charge balanced.
EC numbers: 1.14.13.-

The same reaction in each source database:
- ModelSEED rxn03578 (R05266; p-cymene methyl hydroxylase): NADH + O2 + H+ + p-Cymene = H2O + NAD + p-Cumic alcohol
